Chalcones
Rattus norvegicus, Comparative Toxicogenomics Database, MeSH D047188

Chalcones analog results in increased expression of protein:
- Nfe2l2, Nqo1, Ugt1a1 (PMID 23963778)

Chalcones analog results in increased activity of protein:
- Cat, Gsr (PMID 23963778)

Chalcones analog results in decreased expression of protein:
- Keap1 (PMID 23963778)

Interactions in context:
- Chalcones inhibits the reaction [Trinitrobenzenesulfonic Acid results in increased expression of CXCL8 mRNA] (PMID 22410118)
- Chalcones inhibits the reaction [Trinitrobenzenesulfonic Acid results in increased expression of IL6 mRNA] (PMID 22410118)
- Chalcones inhibits the reaction [Trinitrobenzenesulfonic Acid results in increased expression of IL6 protein] (PMID 22410118)
- Chalcones inhibits the reaction [Trinitrobenzenesulfonic Acid results in increased activity of MPO protein] (PMID 22410118)
- Chalcones inhibits the reaction [Trinitrobenzenesulfonic Acid results in increased expression of PECAM1 protein] (PMID 22410118)
- Chalcones inhibits the reaction [Trinitrobenzenesulfonic Acid affects the localization of RELA protein] (PMID 22410118)
- Chalcones inhibits the reaction [Trinitrobenzenesulfonic Acid results in increased expression of TNF protein] (PMID 22410118)
